Possible Homo sapiens genes, matched automatically to the figure's text: SRC, GPER1, EGFR, KLF2

Caption: The effect of estrogens on endothelial cells and their key mechanisms in regulating endothelium-dependent vasodilation. Estrogens activate ERα, ERβ, and GPER-1 receptors on endothelial cells, thereby enhancing angiogenesis, barrier integrity and vasodilation, and suppressing inflammation/apoptosis to sustain vascular homeostasis. In the NO pathway, ​​estrogens​​ activate eNOS within minutes by inducing two signaling pathways (blue arrows) and enhancing eNOS transcription (black arrows), resulting in long-term induction of NO levels. In postmenopausal women, insulin resistance (IR) contributes to reduced NO and impaired endothelium-dependent vasodilation. In the ET-1 pathway, ​​estrogens​​ reduce ET-1 through ERα binding. And they decrease transcription of its converting enzyme ECE (red inhibitory arrow). ERα, estrogen receptor-α; ERβ, estrogen receptor-β; GPER-1, G protein-coupled receptor 30; NO, nitric oxide; eNOS, endothelial nitric oxide synthase; ECE, endothelin-converting enzyme; ERK1/2, extracellular signal-regulated kinase 1/2; PI3K, phosphoinositide 3-kinase; Akt, protein kinase B; EGFR, epidermal growth factor receptor; KLF2, Kruppel-like factor 2; LDL, low-density lipoprotein
Paper: Endothelial Dysfunction in Sex-Specific Disparities in Cardiovascular Diseases: Biological Mechanisms, Diagnostic-Therapeutic Differences, and Translational Medicine Strategies. Canran Lv, et al. Rev Cardiovasc Med. 2025 Nov;26(11). PMC12681012, F1
Pathway figure: Effect of estrogens on endothelial cells and their key  mechanisms in regulating endothelium-dependent vasodilation
